EC 3.2.1.26: beta-fructofuranosidase (BRENDA) (part 1 of 22)
Reaction: raffinose + H2O = beta-D-fructofuranose + 6-O alpha-D-galactopyranosyl-alpha-D-glucopyranose
Class: Hydrolases > Glycosylases > Glycosidases, i.e. enzymes that hydrolyse O- and S-glycosyl compounds
Synonyms: More, AI, fructofuranosidase, beta-, glucosucrase, beta-fructofuranosidase, beta-h-fructosidase, beta-fructosidase, invertase, saccharase, invertin, sucrase, maxinvert L 1000, fructosylinvertase, alkaline invertase, acid invertase, beta-FFase, Acid sucrose-6-phosphate hydrolase, Invertase E1, Protein B46, Sucrase E1, Sucrose-6-phosphate hydrolase, Vacuolar invertase, AIV, Lyc e 2.01, Lyc e 2.02, SacA, Ffh, beta-(1-2)-fructofuranosidase, CscA, soluble acid invertase, SAI, cell wall-bound ivertase, CWI, Inv-CW, Nin88, Inv-V, Cin1, Atbetafruct4, Lin6, Cin5, Ffase, cell-wall invertase, CIN, VIN, lbbetafruct2, lbbetafruct3, SucB, beta-D-fructofuranosidase, beta-D-fructofuranosidase fructohydrolase, beta-fructofuranosidase I, FFase I, cell-wall invertase 1, cwINV1, INV1p, beta-D-fructofuranoside fructohydrolase, acINV, cell wall-bound invertase, neutral invertase, OsCIN2, OsCIN3, vacuolar invertase 1, yeast invertase, TIV-1, re-INVB, OsCIN1, NI, cell wall invertase 4, INCW2, EINV1, EINV2, EINV3, EINV4, INV-E, VIN1, Uninv, INAC-INV, Suc2, cell wall invertase, CWIN, INV, Lin5, AFR529Wp, VINV3, VINV1, VINV2, alkaline/neutral invertase, A/N-InvG, CINV1, CWIN1, VIN2, uninv2, Vinv-1, Cwinv-1, Lin7, b-fructofuranosidase, INV2, beta-fructofuranoside fructohydrolyase, BfrA, INVA, INVB, alkaline invertase InvB, Bmsuc1, alkaline invertase InvA, cytosolic invertase, CIN12, FCWI, invertase SUC2, invertase 1, invertase 2, vacuolar invertase NvINV, vacuolar invertase CvINV, BlsacA
MetaCyc pathways: fructan biosynthesis; fructan degradation; inulin degradation; stachyose degradation; sucrose degradation III (sucrose invertase); sucrose degradation V (sucrose alpha-glucosidase)
KEGG pathways: Biosynthesis of secondary metabolites; Galactose metabolism; Starch and sucrose metabolism
BRENDA pathways: metabolism of disaccharids

Protein:
- Saccharomyces cerevisiae, Saccharomyces cerevisiae FH4C, Clostridium perfringens, Cyberlindnera jadinii, Carica papaya, Neurospora crassa, Vitis vinifera, Solanum lycopersicum, Aspergillus niger, Helianthus tuberosus, Beta vulgaris, Aspergillus ficuum, Clostridium acetobutylicum, Citrus sinensis, Triticum aestivum, Lilium auratum, Cladosporium cladosporioides, Saccharomyces cerevisiae X 2180, Fusarium oxysporum, Neurospora sitophila, Nicotiana tabacum, Nicotiana tabacum L. c.v. BY-2, Tropaeolum majus, Corynebacterium glutamicum, Ricinus communis, Pseudomonas fluorescens, Kluyveromyces marxianus, Raphanus sativus, Schizosaccharomyces pombe, Aspergillus nidulans, Trametes sanguinea, Daucus carota, Arabidopsis thaliana, Hordeum vulgare, Saccharum officinarum, Nicotiana glauca, Glycine max, Aureobasidium pullulans, Azotobacter vinelandii, Cicer arietinum, Corynebacterium murisepticum, Aspergillus fumigatus, Arthrobacter sp., Arthrobacter sp. K-1, Zymomonas mobilis, Oryza sativa, Aspergillus ochraceus, Aspergillus ochraceus TS, Woodfordia fruticosa, Rhodotorula glutinis, Pyrus pyrifolia, Vigna radiata, Citrus unshiu, Ipomoea batatas, Oxybasis rubra, Zea mays, Arthrobacter globiformis, Arthrobacter globiformis IFO 3062, Portulaca oleracea, Solanum pimpinellifolium, Solanum tuberosum, Vitis labrusca x Vitis vinifera, Aspergillus niger IMI 303386, Vicia faba, Aspergillus oryzae, Aspergillus oryzae IPT-301, Aureobasidium pullulans IPT-329, Rumex dentatus, Fusarium solani, Schwanniomyces occidentalis, Aspergillus japonicus, Aspergillus japonicus JN19, Saccharomyces cerevisiae GCB-IV, Pteris deflexa, Cichorium intybus, Bambusa oldhamii, Cucumis sativus, Bifidobacterium adolescentis, Bifidobacterium adolescentis G1, Fragaria x ananassa, Aspergillus oryzae KB, Lacticaseibacillus paracasei, Penicillium brevicompactum, Pisum sativum, Paecilomyces variotii, Gossypium hirsutum, Zygosaccharomyces bailii, Zygosaccharomyces bailii Talf1, Metarhizium robertsii, Metarhizium robertsii ARSEF 2575, Aspergillus terreus, Leishmania donovani, Zymomonas mobilis CDBB-B603, Mangifera indica, Goffeauzyma gilvescens, [Candida] sake, Arthrobacter sp. 10137, Bacillus cereus, Bacillus cereus TA-11, Bifidobacterium breve, Bifidobacterium breve UCC2003, Bifidobacterium longum subsp. infantis, Bifidobacterium longum subsp. infantis ATCC 15697, Corynebacterium glutamicum NRRL B-2312, Levilactobacillus brevis, Levilactobacillus brevis Mm-6, Limosilactobacillus reuteri, Limosilactobacillus reuteri CRL 1100, Paenibacillus macerans, Streptomyces sp. ALKC 8, Thermotoga neapolitana, Thermotoga neapolitana DSM 4359T, Zymomonas mobilis CDBB-B 603, Aspergillus terreus CCT 4083, Candida tropicalis, Candida tropicalis SAA-613, Pichia kudriavzevii, Pichia kudriavzevii SAA-614, Pichia kudriavzevii SAA-615, Saccharomyces cerevisiae SAA-612, Saccharomyces cerevisiae SAA-616, Populus tremula x Populus tremuloides, Sulla carnosa, Rhodotorula mucilaginosa, Saccharomyces cerevisiae CAT-1, Aspergillus flavus, Aspergillus niger AS0023, Aspergillus niger ATCC 20611, Aspergillus niger IMI303386, Aspergillus parasiticus, Aspergillus phoenicis, Aureobasidium pullulans DSM 2404, Aureobasidium sp., Aureobasidium sp. ATCC 20524, Bifidobacterium breve UCC 2003, Escherichia coli, Meyerozyma guilliermondii, Penicillium janczewskii, Phaffia rhodozyma, Saccharomyces cerevisiae NRRL Y-12632, Termitomyces clypeatus, Aspergillus tamarii, Aspergillus wentii, Cladosporium sphaerospermum, Penicillium aurantiogriseum, Rhizopus stolonifer, Trichothecium roseum [Neumann 1967, Ishimoto 1997, Shiomi 1988a, Lopez 1988, Baseer 1971, Meachum 1971, Gascon 1968a, Ishikawa 1989, Nakagawa 1971, Schuelke 1988a, Schuelke 1988b, Boddy 1993, Goupil 1988, Masuda 1987, Ettalibi 1987, Looten 1987, Schaffer 1986, Arruda 1999, Mansfeld 1986, Williams 1985, Chu 1985, Krishnan 1985, Singh 1984, Ferreira 1991, Hradil 1981a]
- further papers [Masuda 1980, Babczinski 1980, Nishizawa 1980, Nakagawa 1975, Dixon 1974, Iizuka 1974, Nakamura 1988, Isla 1988, Yamamoto 1986, Prado 1985, Bugbee 1984, Workman 1983, Faye 1981, Shiomi 1988b, Lehle 1979, Iizuka 1979, Moreno 1990, Chen 1996, Quiroga 1995, Chavez 1997, Lee 1996, Tang 1996, Madamwar 1988, Legler 1993, Weil 1990]
- further papers [Obenland 1993, Batta 1991, Rojo 1998, Chen 1992, Combes 1984, De Aguiar Oliveira 1995, De la Vega 1991, Tanaka 1998, Zarate 1996, Asthir 1997, Nadkarni 1993, Rubio 1995, De Rezende 1999, Hradil 1981b, Belcarz 2002a, Pilgrim 2001, Acosta 2000, Ait-Abdelkader 2000, Belcarz 2002b, Fu 2003, Westphal 2003, Ghosh 2001, Weersaooriya 2002, Rubio 2002, Hashizume 2003]
- further papers [Yun 2002, Rausch 2004, Win 2004, Abdou 2004, Sanjay 2005, Fotopoulos 2005, Sungur 2006, Stano 2004, Pan 2005b, Nguyen 2005, Roitsch 2004, Hothorn 2006, Mirzarakhmetova 2006, Fernandez 2007, ul-Haq 2007, Basu 2008, Huang 2008, Guimaraes 2007, Bhatti 2006, Alvaro-Benito 2007, Wang 2006, Lammens 2008, Ali 2007, Schaarschmidt 2007, Sayago 2008]
- further papers [Chaouachi 2008, Vallejo-Becerra 2008, Kusch 2009, Chen 2009, Jia 2008, Gangadhara 2008, Hu 2009, Ali 2009, Tananchai 2010, Omori 2010, Andjelkovic 2010, Basson 2010, Kurakake 2010, Alvaro-Benito 2010, Tamoi 2010, Jin 2009, Kang 2009, Hayes 2010, Barratt 2009, Lafraya 2011, Andjelkovic 2012, Martel 2010, Raj 2011, Cadena 2011, Uma 2010]

References:
[Neumann 1967] Neumann, N.P.; Lampen, J.O. Purification and properties of yeast invertase (1967), Biochemistry, 6, 468-475.
[Ishimoto 1997] Ishimoto, M.; Nakamura, A. Purification and properties of beta-fructofuranosidase from Clostridium perfringens (1997), Biosci. Biotechnol. Biochem., 61, 599-603.
[Shiomi 1988a] Shiomi, N.; Onodera, S. beta-Configuration of D-fructofuranose released by action of invertases on sucrose (1988), Agric. Biol. Chem., 52, 2347-2348.
[Lopez 1988] Lopez, M.E.; Vattuone, M.A.; Sampietro, A.R. Partial purification and properties of invertase from Carica papaya fruits (1988), Phytochemistry, 27, 3077-3081.
[Baseer 1971] Baseer, A.; Shall, S. Properties of the internal invertase of yeast, Saccharomyces cerevisiae (1971), Biochim. Biophys. Acta, 250, 192-202.
[Meachum 1971] Meachum, Z.D.; Colvin, H.R.; Braymer, H.D. Chemical and physical studies of Neurospora crassa invertase. Molecular weight, amino acid and carbohydrate composition, and quaternary structure (1971), Biochemistry, 10, 326-332.
[Gascon 1968a] Gascon, S.; Lampen, J.O. Purification of the internal invertase of yeast (1968), J. Biol. Chem., 243, 1567-1572.
[Ishikawa 1989] Ishikawa, N.; Nakagawa, H.; Ogura, N. Isoforms of invertase in grape berries (1989), Agric. Biol. Chem., 53, 837-838.
[Nakagawa 1971] Nakagawa, H.; Kawasaki, Y.; Ogura, N.; Takehana, H. Purification and some properties of two types of beta-fructofuranosidase from tomato fruit (1971), Agric. Biol. Chem., 36, 18-26.
[Schuelke 1988a] Schuelke, N.; Schmid, F.X. Effect of glycosylation on the mechanism of renaturation of invertase from yeast (1988), J. Biol. Chem., 263, 8832-8837.
[Schuelke 1988b] Schuelke, N.; Schmidt, F.X. The stability of yeast invertase is not significantly influenced by glycosylation (1988), J. Biol. Chem., 263, 8827-8831.
[Boddy 1993] Boddy, L.M.; Berges, T.; Barreau, C.; Vainstein, M.H.; Dobson, M.J.; Ballance, D.J.; Peberdy, J.F. Purification and characterization of an Aspergillus niger invertase and its DNA sequence (1993), Curr. Genet., 24, 60-66.
[Goupil 1988] Goupil, P.; Croisille, Y.; Croisille, F.; Ledoigt, G. Jerusalem artichoke invertases - immunocharacterization of a soluble form and its putative precursor (1988), Plant Sci., 54, 45-54.
[Masuda 1987] Masuda, H.; Takahashi, T.; Sugawara, S. The occurence and properties of alkaline invertase in mature roots of sugar beets (1987), Agric. Biol. Chem., 51, 2309-2314.
[Ettalibi 1987] Ettalibi, M.; Baratti, J.C. Purification, properties and comparison of invertase, exoinulinase and endoinulinase of Aspergillus ficuum (1987), Appl. Microbiol. Biotechnol., 26, 13-20.
[Looten 1987] Looten, Ph.; Blanchet, D.; Vandecasteele, J.P. The beta-fructofuranosidase activities of a strain of Clostridium acetobutylicum grown on inulin (1987), Appl. Microbiol. Biotechnol., 25, 419-425.
[Schaffer 1986] Schaffer, A.A. Invertases in young and mature leaves of Citrus sinensis (1986), Phytochemistry, 25, 2275-2277.
[Arruda 1999] Arruda, L.M.O.; Vitolo, M. Characterization of invertase entrapped into calcium alginate beads (1999), Appl. Biochem. Biotechnol., 81, 23-33.
[Mansfeld 1986] Mansfeld, J.; Schellenberger, A. Untersuchungen zur Thermostabilität immobilisierter Invertase (1986), Acta Biotechnol., 6, 89-99.
[Williams 1985] Williams, R.S.; Trumbly, R.J.; MacColl, R.; Trimble, R.B.; Maley, F. Comparative properties of amplified external and internal invertase from the yeast SUC2 gene (1985), J. Biol. Chem., 260, 13334-13341.
[Chu 1985] Chu, F.K.; Takase, K.; Guarino, D.; Maley, F. Diverse properties of external and internal forms of yeast invertase derived from the same gene (1985), Biochemistry, 24, 6125-6132.
[Krishnan 1985] Krishnan, H.B.; Blanchette, J.T.; Okita, T.W. Wheat invertases. Characterization of cell wall-bound and soluble forms (1985), Plant Physiol., 78, 241-245.
[Singh 1984] Singh, M.B.; Knox, R.B. Invertases of lilium pollen. Characterization and activity during in vitro germination (1984), Plant Physiol., 74, 510-515.
[Ferreira 1991] Ferreira, M.S.S.; de Andrade, A.V.M.; Kennedy, J.F. Properties of a thermostable nonspecific fructofuranosidase produced by Cladosporium cladosporioides cells for hydrolysis of Jerusalem artichoke extract (1991), Appl. Biochem. Biotechnol., 31, 1-9.
[Hradil 1981a] Hradil, J.; Svec, F. Inversion of sucrose with beta-D-fructofuranosidase (invertase) immobilized on bead DEAHP-cellulose: batch process (1981), Enzyme Microb. Technol., 3, 331-335.
[Masuda 1980] Masuda, H.; Sugawara, S. Purification and some properties of cell wall-bound invertases from sugar beet seedlings and aged slices of mature roots (1980), Plant Physiol., 66, 93-96.
[Babczinski 1980] Babczinski, P. Partial purification, characterization and localization of the membrane-associated invertase of yeast (1980), Biochim. Biophys. Acta, 614, 121-133.
[Nishizawa 1980] Nishizawa, M.; Maruyama, Y.; Nakamura, M. Purification and characterization of invertase isoenzymes from Fusarium oxysporum (1980), Agric. Biol. Chem., 44, 489-498.
[Nakagawa 1975] Nakagawa, H.; Arao, T.; Matsuzawa, T.; Ito, S.; Ogura, N.; Takehana, H. Comparison of the properties of tomato beta-fructofuranosidase embedded within a polyacrylamide gel and adsorbed on CM-cellulose (1975), Agric. Biol. Chem., 39, 1-5.
[Dixon 1974] Dixon, M.M.; Fogarty, W.M. Production and some properties of an extracellular invertase from Neurospora sitophila (1974), Biochem. Soc. Trans., 2, 1339-1341.
[Iizuka 1974] Iizuka, M.; Tsuji, Y.; Yamamoto, T. Some physocochemical properties of invertase of Candida utilis (1974), Agric. Biol. Chem., 38, 213-215.
[Nakamura 1988] Nakamura, M.; Hagimori, M.; Matsumoto, T. Purification and characterization of acid invertase from cultured tobacco cells (1988), Agric. Biol. Chem., 52, 3157-3158.
[Isla 1988] Isla, M.I.; Vattuone, M.A.; Gutierrez, M.I.; Sampietro, A.R. Acid invertase from Tropaeolum leaves (1988), Phytochemistry, 27, 1993-1998.
[Yamamoto 1986] Yamamoto, K.; Kitamoto, Y.; Ohata, N.; Isshiki, S.; Ichikawa, Y. Purification and properties of invertase from a glutamate-producing bacterium (1986), J. Ferment. Technol., 64, 285-291.
[Prado 1985] Prado, F.E.; Vattuone, M.A.; Fleischmacher, O.L.; Sampietro, A.R. Purification and characterization of Ricinus communis invertase (1985), J. Biol. Chem., 260, 4952-4957.
[Bugbee 1984] Bugbee, W.M. Partial purification and properties of an invertase from Pseudomonas fluorescens (1984), Can. J. Microbiol., 30, 1326-1329.
[Workman 1983] Workman, W.E.; Day, D.F. Purification and properties of the beta-fructofuranosidase from Kluyveromyces fragilis (1983), FEBS Lett., 160, 16-20.
[Faye 1981] Faye, L.; Berjonneau, C.; Rollin, P. Studies on beta-fructosidase from radish seedlings. I. Purification and partial characterization (1981), Plant Sci. Lett., 22, 77-87.
[Shiomi 1988b] Shiomi, T.; Tohyama, M.; Satoh, M.; Miya, M.; Imai, K. Properties of invertase immobilized on the poly(ethylene-co-vinyl alcohol) hollow fiber membrane (1988), Biotechnol. Bioeng., 32, 664-668.
[Lehle 1979] Lehle, L.; Cohen, R.E.; Ballou, C.E. Carbohydrate structure of yeast invertase. Demonstration of a form with only core oligosaccharides and a form with completed polysaccharide chains (1979), J. Biol. Chem., 254, 12209-12218.
[Iizuka 1979] Iizuka, M.; Yamamoto, T. Chemical physicochemical properties of invertase of Candida utilis (1979), Agric. Biol. Chem., 43, 217-222.
[Moreno 1990] Moreno, S.; Sanchez, Y.; Rodriguez, L. Purification and characterization of the invertase from Schizosaccharomyces pombe (1990), Biochem. J., 267, 697-702.
[Chen 1996] Chen, J.; Saxton, J.; Hemming, F.W.; Peberdy, J.F. Purification and partial characterization of the high and low molecular weight (S- and F-form) of invertase secreted by Aspergillus nidulans (1996), Biochim. Biophys. Acta, 1296, 207-218.
[Quiroga 1995] Quiroga, E.N.; Vattuone, M.A.; Sampietro, A.R. Purification and characterization of the invertase from Pycnoporus sanguineus (1995), Biochim. Biophys. Acta, 1251, 75-80.
[Chavez 1997] Chavez, F.P.; Rodriguez, L.; Diaz, J.; Delgado, J.M.; Cremata, J.A. Purification and characterization of an invertase from Candida utilis: comparison with natural and recombinant yeast invertases (1997), J. Biotechnol., 53, 67-74.
[Lee 1996] Lee, H.S.; Sturm, A. Purification and characterization of neutral and alkaline invertase from carrot (1996), Plant Physiol., 112, 1513-1522.
[Tang 1996] Tang, X.; Ruffner, H.P.; Scholes, J.D.; Rolfe, S.A. Purification and characterisation of soluble invertases from leaves of Arabidopsis thaliana (1996), Planta, 198, 17-23.
[Madamwar 1988] Madamwar, D.B.; Bhatt, J.P.; Ray, R.M. Activation and stabilization of invertase entrapped into reversed micelles of sodium lauryl sulfate and sodium tauroglycocholate in organic solvents (1988), Enzyme Microb. Technol., 10, 302-305.
[Legler 1993] Legler, G.; Korth, A.; Berger, A.; Ekhart, C.; Gradnig, G.; Stutz, A.E. 2,5-Dideoxy-2,5-imino-D-mannitol and -D-glucitol. Two-step bio-organic syntheses from 5-azido-5-deoxy-D-glucofuranose and -L-idofuranose; evaluation as glucosidase inhibitors and application in affinity purification and characterisation of invertase from yeast (1993), Carbohydr. Res., 250, 67-77.
[Weil 1990] Weil, M.; Rausch, T. Cell wall invertase in tobacco crown gall cells. Enzyme properties and regulation by auxin (1990), Plant Physiol., 94, 1575-1581.
[Obenland 1993] Obenland, D.M.; Simmen, U.; Boller, T.; Wiemken, A. Purification and characterization of three soluble invertases from barley (Hordeum vulgare L.) leaves (1993), Plant Physiol., 101, 1331-1339.
[Batta 1991] Batta, S.K.; Singh, J.; Sharma, K.P.; Singh, R. Kinetic properties and inhibition of soluble acid invertase from sugarcane juice (1991), Plant Physiol. Biochem., 29, 415-419.
[Rojo 1998] Rojo, H.P.; Quiroga, E.N.; Vattuone, M.A.; Sampietro, A.R. Nicotiana glauca invertase: characterization and effects of endogenous alkaloids (1998), Phytochemistry, 49, 965-969.
[Chen 1992] Chen, J.Q.; Black, C.C. Biochemical and immunological properties of alkaline invertase isolated from sprouting soybean hypocotyls (1992), Arch. Biochem. Biophys., 295, 61-69.
[Combes 1984] Combes, D.; Monsan, P. Enzyme activity and stability: comparison of invertase behavior in water or D2O as solvent (1984), Eur. Congr. Biotechnol., 1, 233-237.
[De Aguiar Oliveira 1995] De Aguiar Oliveira, I.M.; Park, Y.K. Screening of beta-fructofuranosidase producing microorganisms for production of fructooligosaccharides and studies of some enzyme properties (1995), Rev. Microbiol., 26, 125-129.
[De la Vega 1991] De la Vega, M.G.; Cejudo, F.J.; Paneque, A. Purification and properties of an extracellular invertase from Azotobacter chroococcum (1991), Enzyme Microb. Technol., 13, 267-271.
[Tanaka 1998] Tanaka, N.; Ohuchi, N.; Mukai, Y.; Osaka, Y.; Ohtani, Y.; Tabuchi, M.; Bhuiyan, M.S.A.; Fukui, H.; Harashima, S.; Takegawa, K. Isolation and characterization of an invertase and its repressor genes from Schizosaccharomyces pombe (1998), Biochem. Biophys. Res. Commun., 245, 246-253.
[Zarate 1996] Zarate, V.; Belda, F. Characterization of the heterologous invertase produced by Schizosaccharomyces cerevisiae (1996), J. Appl. Bacteriol., 80, 45-52.
[Asthir 1997] Asthir, B.; Singh, R. Purification and characterization of neutral invertase from chickpea nodules (1997), Indian J. Biochem. Biophys., 24, 529-534.
[Nadkarni 1993] Nadkarni, M.A.; Pandey, V.N.; Pradhan, D.S. An invertase with unusual properties secreted by sucrose-grown cells of Corynebacterium murisepticum (1993), Indian J. Biochem. Biophys., 30, 156-159.
[Rubio 1995] Rubio, M.C.; Maldonado, M.C. Purification and characterization of invertase from Aspergillus niger (1995), Curr. Microbiol., 31, 80-83.
[De Rezende 1999] De Rezende, S.T.; Felix, C.R. Production and characterization of raffinose-hydrolysing and invertase activities of Aspergillus fumigatus (1999), Folia Microbiol. (Praha), 44, 191-195.
[Hradil 1981b] Hradil, J.; Svec, F. Inversion of sucrose in a continuous process with beta-D-fructofuranosidase (invertase) immobilized on bead DEAHP-cellulose (1981), Enzyme Microb. Technol., 3, 336-340.
[Belcarz 2002a] Belcarz, A.; Ginalska, G.; Lobarzewski, J.; Penel, C. The novel non-glycosylated invertase from Candida utilis (the properties and the conditions of production and purification) (2002), Biochim. Biophys. Acta, 1594, 40-53.
[Pilgrim 2001] Pilgrim, A.; Kawase, M.; Ohashi, M.; Fujita, K.; Murakami, K.; Hashimoto, K. Reaction kinetics and modeling of the enzyme-catalyzed production of lactosucrose using beta-fructofuranosidase from Arthrobacter sp. K-1 (2001), Biosci. Biotechnol. Biochem., 65, 758-765.
[Acosta 2000] Acosta, N.; Beldarrain, A.; Rodriguez, L.; Alonso, Y. Characterization of recombinant invertase expressed in methylotrophic yeasts (2000), Biotechnol. Appl. Biochem., 32, 179-187.
[Ait-Abdelkader 2000] Ait-Abdelkader, N.; De Caro, A.; Guzzo, J.; Michel, G.P.F.; Baratti, J.C. The intracellular sucrase (SacA) of Zymomonas mobilis is not involved in sucrose assimilation (2000), Biotechnol. Lett., 22, 461-467.
[Belcarz 2002b] Belcarz, A.; Ginalska, G.; Lobarzewski, J. Immobilized, thermostable S- and F-forms of the extracellular invertase from Candida utilis can hydrolyse sucrose up to 100°C (2002), Biotechnol. Lett., 24, 1993-1998.
[Fu 2003] Fu, R.H.; Wang, Y.L.; Sung, H.Y. Cloning, characterization and functional expression of a new beta-D-fructofuranosidase (Osbetafruct2) cDNA from Oryza sativa (2003), Biotechnol. Lett., 25, 455-459.
[Westphal 2003] Westphal, S.; Kolarich, D.; Foetisch, K.; Lauer, I.; Altmann, F.; Conti, A.; Crespo, J.F.; Rodriguez, J.; Enrique, E.; Vieths, S.; Scheurer, S. Molecular characterization and allergenic activity of Lyc e 2 (beta-fructofuranosidase), a glycosylated allergen of tomato (2003), Eur. J. Biochem., 270, 1327-1337.
[Ghosh 2001] Ghosh, K.; Dhar, A.; Samanta, T.B. Purification and characterization of an invertase produced by Aspergillus ochraceus TS (2001), Indian J. Biochem. Biophys., 38, 180-185.
[Weersaooriya 2002] Weersaooriya, M.K.B.; Yatawara, H.P. Purification and properties of invertase from the flowers of Woodfordia fruticosa (2002), Indian J. Biochem. Biophys., 39, 347-350.
[Rubio 2002] Rubio, M.C.; Runco, R.; Navarro, A.R. Invertase from a strain of Rhodotorula glutinis (2002), Phytochemistry, 61, 605-609.
[Hashizume 2003] Hashizume, H.; Tanase, K.; Shiratake, K.; Mori, H.; Yamaki, S. Purification and characterization of two soluble acid invertase isozymes from Japanese pear fruit (2003), Phytochemistry, 63, 125-129.
[Yun 2002] Yun, H.S.; Yoon, I.S.; Kang, B.G. Rapid repression of vacuolar invertase in mungbean hypocotyl segments and regulation by sucrose, auxin and light (2002), Plant Growth Regul., 38, 181-189.
[Rausch 2004] Rausch, T.; Greiner, S. Plant protein inhibitors of invertases (2004), Biochim. Biophys. Acta, 1696, 253-261.
[Win 2004] Win, T.T.; Isono, N.; Kusnadi, Y.; Watanabe, K.; Obae, K.; Ito, H.; Matsui, H. Enzymatic synthesis of two novel non-reducing oligosaccharides using transfructosylation activity with beta-fructofuranosidase from Arthrobacter globiformis (2004), Biotechnol. Lett., 26, 499-503.
[Abdou 2004] Abdou, H.M. Purification and properties of invertase from Portulaca oleracea plant (2004), Egypt. J. Biotechnol., 16, 317-330.
[Sanjay 2005] Sanjay, G.; Sugunan, S. Enhanced pH and thermal stabilities of invertase immobilized on montmorillonite K-10 (2005), Food Chem., 94, 573-579.
[Fotopoulos 2005] Fotopoulos, V. Plant invertases: structure, function and regulation of a diverse enzyme family (2005), J. Biol. Res., 4, 127-137.
[Sungur 2006] Sungur, S.; Al-Taweel, R. Invertase activity of Saccharomyces cerevisiae cells immobilized in gelatin hydrogels: kinetics, thermostability, and reusability (2006), J. Macromol. Sci., 43, 187-195.
[Stano 2004] Stano, J.; Micieta, K.; Tintemann, H.; Kovacs, P. Identification and determination of invertase secreted by tomato cells (2004), Pharmazie, 59, 323-324.
[Pan 2005b] Pan, Q.; Li, M.; Peng, C.; Zhang, N.; Zou, X.; Zou, K.; Wang, X.; Yu, X.; Wang, X.; Zhang, D. Abscisic acid activates acid invertases in developing grape berry (2005), Physiol. Plant., 125, 157-170.
[Nguyen 2005] Nguyen, Q.D.; Rezessy-Szabo, J.M.; Bhat, M.K.; Hoschke, A. Purification and some properties of beta-fructofuranosidase from Aspergillus niger IMI 303386 (2005), Process Biochem., 40, 2461-2466.
[Roitsch 2004] Roitsch, T.; Gonzalez, M.C. Function and regulation of plant invertases: sweet sensations (2004), Trends Plant Sci., 9, 606-613.
[Hothorn 2006] Hothorn, M.; Scheffzek, K. Multiple crystal forms of the cell-wall invertase inhibitor from tobacco support high conformational rigidity over a broad pH range (2006), Acta Crystallogr. Sect. D, 62, 665-670.
[Mirzarakhmetova 2006] Mirzarakhmetova, D.T.; Rakhimov, M.M.; Abdurazakova, S.K.; Akhmedova, Z.R. Enzymatic conversion of invertase substrates in a water-organic medium (2006), Appl. Biochem. Microbiol., 42, 150-155.
[Fernandez 2007] Fernandez, R.C.; Ottoni, C.A.; da Silva, E.S.; Matsubara, R.M.; Carter, J.M.; Magossi, L.R.; Wada, M.A.; de Andrade Rodrigues, M.F.; Maresma, B.G.; Maiorano, A.E. Screening of beta-fructofuranosidase-producing microorganisms and effect of pH and temperature on enzymatic rate (2007), Appl. Microbiol. Biotechnol., 75, 87-93.
[ul-Haq 2007] ul-Haq, I.; Ali, S.; Aslam, A.; Qadeer, M.A. Characterization of a Saccharomyces cerevisiae mutant with enhanced production of beta -D-fructofuranosidase (2007), Bioresour. Technol., 99, 7-12.
[Basu 2008] Basu, A.; Chaudhuri, P.; Malakar, D.; Ghosh, A.K. Co-purification of glucanase with acid trehalase-invertase aggregate in Saccharomyces cerevisiae (2008), Biotechnol. Lett., 30, 299-304.
[Huang 2008] Huang, Y.; Xiong, Z.T.; Dai, L.P.; Gao, J.Q. Effect of Cu stress on the invertase activity and root growth in two populations of Rumex dentatus L. with different Cu tolerance (2008), Environ. Toxicol., 23, 443-450.
[Guimaraes 2007] Guimaraes, L.H.; Terenzi, H.F.; Polizeli, M.d.; Jorge, J.A. Production and characterization of a thermostable extracellular beta-D-fructofuranosidase produced by Aspergillus ochraceus with agroindustrial residues as carbon sources (2007), Enzyme Microb. Technol., 42, 52-57.
[Bhatti 2006] Bhatti, H.N.; Asgher, M.; Abbas, A.; Nawaz, R.; Sheikh, M.A. Studies on kinetics and thermostability of a novel acid invertase from Fusarium solani (2006), J. Agric. Food Chem., 54, 4617-4623.
[Alvaro-Benito 2007] Alvaro-Benito, M.; de Abreu, M.; Fernandez-Arrojo, L.; Plou, F.J.; Jimenez-Barbero, J.; Ballesteros, A.; Polaina, J.; Fernandez-Lobato, M. Characterization of a beta-fructofuranosidase from Schwanniomyces occidentalis with transfructosylating activity yielding the prebiotic 6-kestose (2007), J. Biotechnol., 132, 75-81.
[Wang 2006] Wang, L.; Zhou, H. ISOLATION AND IDENTIFICATION OF A NOVEL ASPERGILLUS JAPONICUS JN19 PRODUCING ?-FRUCTOFURANOSIDASE AND CHARACTERIZATION OF THE ENZYME (2006), J. Food Biochem., 30, 641-658.
[Lammens 2008] Lammens, W.; Le Roy, K.; Van Laere, A.; Rabijns, A.; Van den Ende, W. Crystal structures of Arabidopsis thaliana cell-wall invertase mutants in complex with sucrose (2008), J. Mol. Biol., 377, 378-385.
[Ali 2007] Ali, S.; Haq, I. Kinetics of improved extracellular beta-D-fructofuranosidase fructohydrolase production by a derepressed Saccharomyces cerevisiae (2007), Lett. Appl. Microbiol., 45, 160-167.
[Schaarschmidt 2007] Schaarschmidt, S.; Gonzalez, M.C.; Roitsch, T.; Strack, D.; Sonnewald, U.; Hause, B. Regulation of arbuscular mycorrhization by carbon. The symbiotic interaction cannot be improved by increased carbon availability accomplished by root-specifically enhanced invertase activity (2007), Plant Physiol., 143, 1827-1840.
[Sayago 2008] Sayago, J.E.; Ordonez, R.M.; Isla, M.I. Acid invertase localization in leaves of the fern Pteris deflexa link (2008), Eur. J. Histochem., 52, 255-262.
[Chaouachi 2008] Chaouachi, M.; El Malki, R.; Berard, A.; Romaniuk, M.; Laval, V.; Brunel, D.; Bertheau, Y. Development of a real-time PCR method for the differential detection and quantification of four solanaceae in GMO analysis: potato (Solanum tuberosum), tomato (Solanum lycopersicum), eggplant (Solanum melongena), and pepper (Capsicum annuum) (2008), J. Agric. Food Chem., 56, 1818-1828.
[Vallejo-Becerra 2008] Vallejo-Becerra, V.; Vasquez-Bahena, J.M.; Santiago-Hernandez, J.A.; Hidalgo-Lara, M.E. Immobilization of the recombinant invertase INVB from Zymomonas mobilis on Nylon-6 (2008), J. Ind. Microbiol. Biotechnol., 35, 1289-1295.
[Kusch 2009] Kusch, U.; Harms, K.; Rausch, T.; Greiner, S. Inhibitors of plant invertases do not affect the structurally related enzymes of fructan metabolism (2009), New Phytol., 181, 601-612.
[Chen 2009] Chen, T.H.; Huang, Y.C.; Yang, C.S.; Yang, C.C.; Wang, A.Y.; Sung, H.Y. Insights into the catalytic properties of bamboo vacuolar invertase through mutational analysis of active site residues (2009), Phytochemistry, 70, 25-31.
[Jia 2008] Jia, L.; Zhang, B.; Mao, C.; Li, J.; Wu, Y.; Wu, P.; Wu, Z. OsCYT-INV1 for alkaline/neutral invertase is involved in root cell development and reproductivity in rice (Oryza sativa L.) (2008), Planta, 228, 51-59.
[Gangadhara 2008] Gangadhara, A.R.; Ramesh Kumar, P.; Prakash, V. Influence of polyols on the stability and kinetic parameters of invertase from Candida utilis: correlation with the conformational stability and activity (2008), Protein J., 27, 440-449.
[Hu 2009] Hu, L.; Meng, F.; Wang, S.; Sui, X.; Li, W.; Wei, Y.; Sun, J.; Zhang, Z. Changes in carbohydrate levels and their metabolic enzymes in leaves, phloem sap and mesocarp during cucumber (Cucumis sativus L.) fruit development (2009), Sci. Hortic., 121, 131-137.
[Ali 2009] Ali, S.; Ashiq, M. Enhanced production of an extracellular beta-D-fructofuranosidase fructohydrolase from a 2-deoxy-D-glucose stabilized mutant of Candida utilis (2009), Appl. Biochem. Biotechnol., 159, 453-463.
[Tananchai 2010] Tananchai, P.; Chisti, Y. Stabilization of invertase by molecular engineering (2010), Biotechnol. Prog., 26, 111-117.
[Omori 2010] Omori, T.; Ueno, K.; Muramatsu, K.; Kikuchi, M.; Onodera, S.; Shiomi, N. Characterization of recombinant beta-fructofuranosidase from Bifidobacterium adolescentis G1 (2010), Chem. Cent. J., 4, 09.
[Andjelkovic 2010] Andjelkovic, U.; Picuric, S.; Vujcic, Z. Purification and characterisation of Saccharomyces cerevisiae external invertase isoforms (2010), Food Chem., 120, 799-804.
[Basson 2010] Basson, C.; Groenewald, J.; Kossmann, J.; Cronje, C.; Bauer, R. Sugar and acid-related quality attributes and enzyme activities in strawberry fruits: Invertase is the main sucrose hydrolysing enzyme (2010), Food Chem., 121, 1156-1162.
[Kurakake 2010] Kurakake, M.; Masumoto, R.; Maguma, K.; Kamata, A.; Saito, E.; Ukita, N.; Komaki, T. Production of fructooligosaccharides by beta-fructofuranosidases from Aspergillus oryzae KB (2010), J. Agric. Food Chem., 58, 488-492.
[Alvaro-Benito 2010] Alvaro-Benito, M.; Polo, A.; Gonzalez, B.; Fernandez-Lobato, M.; Sanz-Aparicio, J. Structural and kinetic analysis of Schwanniomyces occidentalis invertase reveals a new oligomerization pattern and the role of its supplementary domain in substrate binding (2010), J. Biol. Chem., 285, 13930-13941.
[Tamoi 2010] Tamoi, M.; Tabuchi, T.; Demuratani, M.; Otori, K.; Tanabe, N.; Maruta, T.; Shigeoka, S. Point mutation of a plastidic invertase inhibits development of the photosynthetic apparatus and enhances nitrate assimilation in sugar-treated Arabidopsis seedlings (2010), J. Biol. Chem., 285, 15399-15407.
[Jin 2009] Jin, Y.; Ni, D.A.; Ruan, Y.L. Posttranslational elevation of cell wall invertase activity by silencing its inhibitor in tomato delays leaf senescence and increases seed weight and fruit hexose level (2009), Plant Cell, 21, 2072-2089.
[Kang 2009] Kang, B.H.; Xiong, Y.; Williams, D.S.; Pozueta-Romero, D.; Chourey, P.S. Miniature1-encoded cell wall invertase is essential for assembly and function of wall-in-growth in the maize endosperm transfer cell (2009), Plant Physiol., 151, 1366-1376.
[Hayes 2010] Hayes, M.A.; Feechan, A.; Dry, I.B. Involvement of abscisic acid in the co-ordinated regulation of a stress-inducible hexose transporter (VvHT5) and a cell wall invertase in grapevine in response to biotrophic fungal infection (2010), Plant Physiol., 153, 211-221.
[Barratt 2009] Barratt, D.H.; Derbyshire, P.; Findlay, K.; Pike, M.; Wellner, N.; Lunn, J.; Feil, R.; Simpson, C.; Maule, A.J.; Smith, A.M. Normal growth of Arabidopsis requires cytosolic invertase but not sucrose synthase (2009), Proc. Natl. Acad. Sci. USA, 106, 13124-13129.
[Lafraya 2011] Lafraya, A.; Sanz-Aparicio, J.; Polaina, J.; Marin-Navarro, J. Fructo-oligosaccharide synthesis by mutant versions of Saccharomyces cerevisiae invertase (2011), Appl. Environ. Microbiol., 77, 6148-6157.
[Andjelkovic 2012] Andjelkovic, U.; Theisgen, S.; Scheidt, H.A.; Petkovic, M.; Huster, D.; Vujcic, Z. The thermal stability of the external invertase isoforms from Saccharomyces cerevisiae correlates with the surface charge density (2012), Biochimie, 94, 510-515.
[Martel 2010] Martel, C.M.; Warrilow, A.G.; Jackson, C.J.; Mullins, J.G.; Togawa, R.C.; Parker, J.E.; Morris, M.S.; Donnison, I.S.; Kelly, D.E.; Kelly, S.L. Expression, purification and use of the soluble domain of Lactobacillus paracasei beta-fructosidase to optimise production of bioethanol from grass fructans (2010), Biores. Technol., 101, 4395-4402.
[Raj 2011] Raj, L.; Chauhan, G.S.; Azmi, W.; Ahn, J.H.; Manuel, J. Kinetics study of invertase covalently linked to a new functional nanogel (2011), Biores. Technol., 102, 2177-2184.
[Cadena 2011] Cadena, P.G.; Wiggers, F.N.; Silva, R.A.; Lima Filho, J.L.; Pimentel, M.C. Kinetics and bioreactor studies of immobilized invertase on polyurethane rigid adhesive foam (2011), Biores. Technol., 102, 513-518.
[Uma 2010] Uma, C.; Kumar, K. Purification and characterization of invertase from Aspergillus fumigatus and Penicillium brevicompactum (2010), Biosci. Biotechnol. Res. Asia, 7, 347-352.